Level of organisation: Tissue
Organ: liver
Component: process gene expression (GO:0010467), object vitellogenins (D014819), action increased
Upstream events: Agonism, Estrogen receptor
Downstream events: Increase, Plasma vitellogenin concentrations

Name: Increase, Vitellogenin synthesis in liver
Key event 307, AOP-Wiki

Part of:
- Estrogen receptor agonism leading to reproductive dysfunction (AOP 29, as key event)
- Estrogen receptor agonism leading to reduced survival and population growth due to renal failure (AOP 536, as key event)
- Estrogen receptor agonism leads to reduced fecundity via increased vitellogenin in the liver (AOP 537, as key event)

How it works:
Vitellogenin (VTG) is an egg yolk precursor protein synthesized by hepatocytes of oviparous vertebrates (Hara et al., 2016). Transcription of vtg is regulated by estrogens and their interaction on ERs. In males expression can be modulated by exogenous compounds. Under high estrogen stimulation the fold increase of vtg transcripts increases by orders of magnitude (Brock & Shapiro, 1983).

How it is measured or detected:
Relative abundance of vitellogenin transcripts or protein can be measured in liver tissue (e.g., Miracle et al., 2006), hepatocytes (e.g., Vaillant et al., 1988), exposed in vitro, or whole-body homogenates from organisms exposed in vivo (Holbech et al., 2001).
mRNA transcripts can be measured using real-time quantitative polymerase chain reaction (qPCR) while protein quantification can be measured using alkali-labile phosphoprotein (e.g., Kramer et al., 1998), or immunochemical methods such as radioimmunoassay (RIA; e.g., Tyler & Sumpter, 1990), enzyme linked immunosorbent assay (ELISA; e.g., Denslow et al., 1999), and Western blotting (e.g., Heppell et al., 1995).

Taxonomic applicability:
Taxonomic applicability: Oviparous vertebrates.
- Although vitellogenin is conserved among oviparous vertebrates and many invertebrates, liver is not a relevant tissue for the production of vitellogenin in invertebrates (Wahli, 1988).
Life stage: This KE is applicable to all life stages following the differentiation of the liver. Embryos prior to liver differentiation should not be included.
Sex: This KE is applicable to both sexes.

References:
- Brock, M. L., & Shapiro, D. (1983). Estrogen regulates the absolute rate of transcription of the Xenopus laevis vitellogenin genes. Journal of Biological Chemistry, 258(9), 5449-5455.
- Denslow, N. D., Chow, M. C., Kroll, K. J., & Green, L. (1999). Vitellogenin as a biomarker of exposure for estrogen or estrogen mimics. Ecotoxicology, 8, 385-398.
- Hara, A., Hiramatsu, N., & Fujita, T. (2016). Vitellogenesis and choriogenesis in fishes. Fisheries Science, 82(2), 187-202. https://doi.org/10.1007/s12562-015-0957-5
- Heppell, S. A., Denslow, N. D., Folmar, L. C., & Sullivan, C. V. (1995). Universal assay of vitellogenin as a biomarker for environmental estrogens. Environmental Health Perspectives, 103(suppl 7), 9-15.
- Holbech, H., Andersen, L., Petersen, G. I., Korsgaard, B., Pedersen, K. L., & Bjerregaard, P. (2001). Development of an ELISA for vitellogenin in whole body homogenate of zebrafish (Danio rerio). Comparative Biochemistry and Physiology Part C: Toxicology & Pharmacology, 130(1), 119-131.
- Kramer, V., Miles-Richardson, S., Pierens, S., & Giesy, J. (1998). Reproductive impairment and induction of alkaline-labile phosphate, a biomarker of estrogen exposure, in fathead minnows (Pimephales promelas) exposed to waterborne 17β-estradiol. Aquatic Toxicology, 40(4), 335-360.
- Miracle, A., Ankley, G., & Lattier, D. (2006). Expression of two vitellogenin genes (vg1 and vg3) in fathead minnow (Pimephales promelas) liver in response to exposure to steroidal estrogens and androgens. Ecotoxicology and environmental safety, 63(3), 337-342.
- Tyler, C. R., & Sumpter, J. P. (1990). The development of a radioimmunoassay for carp, Cyprinus carpio, vitellogenin. Fish Physiology and Biochemistry, 8, 129-140.
- Vaillant, C., Le Guellec, C., Pakdel, F., & Valotaire, Y. (1988). Vitellogenin gene expression in primary culture of male rainbow trout hepatocytes. General and Comparative Endocrinology, 70(2), 284-290.
- Wahli, W. (1988). Evolution and expression of vitellogenin genes. Trends in Genetics, 4(8), 227-232.